Organism: Escherichia coli K-12
Assembly: Heterododecamer

Components:
1. zinc(2+) (CHEBI:29105), 6 copies
2. pyrB (Aspartate carbamoyltransferase catalytic subunit, UniProt P0A786), 6 copies
3. pyrI (Aspartate carbamoyltransferase regulatory chain, UniProt P0A7F3), 6 copies

EC: 2.1.3.2
PDB structures: 1D09, 1EZZ, 1SKU, 1TTH, 1F1B, 1I5O, 1Q95, 1R0B, 1R0C, 1TU0, 1TUG
Evidence: physical interaction evidence used in manual assertion (ECO:0000353); intact:EBI-1039664
References: PMID 22011033

Complex: Aspartate carbamoyltransferase complex
Complex Portal accession: CPX-3091
Also called: ATCase; aspartate transcarbamylase

Catalyzes the committed step in pyrimidine nucleotide biosynthesis and allosterically regulates the pathway. The enzyme is activated by ATP, inhibited by CTP and can be further inhibited by UTP, although UTP alone has little effect on activity. The catalytic mechanism is ordered, Carbamoyl phosphate binds before aspartate and carbamoyl aspartate leaves before phosphate.

Properties: Mol. wt = 310 kDa. The six regulatory chains and six catalytic chains arranged into three regulatory dimers and two catalytic trimers. Each regulatory chain is composed of two separate folding domains, the allosteric domain, responsible for binding the nucleotide effectors, and the zinc domain, responsible for the binding of a structural zinc ion. Displays cooperative kinetic properties with the enzyme in a dynamic equilibrium between a low-activity, low-affinity T state and a high-activity, high-affinity R state.

Gene Ontology: aspartate carbamoyltransferase activity (GO:0004070); de novo pyrimidine nucleobase biosynthetic process (GO:0006207); UTP binding (GO:0002134); aspartate carbamoyltransferase complex (GO:0009347); CTP binding (GO:0002135)